ARHGEF18: pathway-derived functional interactions
Reactome functional interaction network. Organism: Homo sapiens.

ARHGEF18 acts on [activation, catalysis, same complex] RHOA.
ARHGEF18 acts on [catalysis] RAC1, RHOB, RHOC.
ARHGEF18 is functionally linked, without direction, to [same complex, shared input] FKBP1A, RPS27A, SMURF1, TGFB1, TGFBR1, TGFBR2, UBA52, UBB, UBC.
ARHGEF18 is functionally linked, without direction, to [same complex] CGN, F11R, PARD3, PARD6A, PRKCZ.